An enzyme class
Reactions measured:
- H2O + trans-Permethrin <-> 3-Phenoxybenzyl alcohol + trans-Dichlorochrysanthemic acid
- H2O + cis-Permethrin <-> 3-Phenoxybenzyl alcohol + cis-Dichlorochrysanthemic acid
- H2O + Fenpropathrin <-> Cyanide + 3-Phenoxybenzaldehyde + 2,2,3,3-Tetramethylcyclopropanecarboxylate
- H2O + trans-Cypermethrin <-> Cyanide + trans-Dichlorochrysanthemic acid + 3-Phenoxybenzaldehyde
- H2O + cis-Cypermethrin <-> Cyanide + cis-Dichlorochrysanthemic acid + 3-Phenoxybenzaldehyde
- H2O + Cyhalothrin <-> Cyanide + 3-Phenoxybenzaldehyde + 3-(2-Chloro-3,3,3-trifluoroprop-1-en-1-yl)-2,2-dimethylcyclopropanecarboxylate
- H2O + Fenvalerate <-> Cyanide + 3-Phenoxybenzaldehyde + 2-(4-Chlorophenyl)-3-methylbutanoate
- H2O + Deltamethrin <-> Cyanide + 3-Phenoxybenzaldehyde + cis-Dibromochrysanthemic acid
- H2O + Bifenthrin <-> 3-(2-Chloro-3,3,3-trifluoroprop-1-en-1-yl)-2,2-dimethylcyclopropanecarboxylate + (2-Methylbiphenyl-3-yl)methanol
- H2O + p-Nitrophenyl acetate <-> Acetate + p-Nitrophenol
- H2O + p-Nitrophenyl butyrate <-> Butanoate + p-Nitrophenol
- H2O + p-Nitrophenyl caproate <-> Hexanoate + p-Nitrophenol

EC 3.1.1.88, pyrethroid hydrolase (SABIO-RK enzyme)
Other names: pyrethroid-ester hydrolase; pyrethroid-hydrolyzing carboxylesterase; pyrethroid-hydrolysing esterase; pyrethroid-hydrolyzing esterase; pyrethroid-selective esterase; pyrethroid-cleaving enzyme; permethrinase; PytH; EstP
Class: Hydrolases > Acting on ester bonds > Carboxylic ester hydrolases